Organism: Homo sapiens
Source: Exocarta, tissue

Members (840):
A2M, ABHD17A, ABI3BP, ACAA2, ACAT2, ACLY, ACSL1, ACTA1, ACTA2, ACTB, ACTG2, ACTN1, ACTN2, ACTN3, ACTN4, ACTR1A, ACTR2, ACTR3, ADAM10, ADAM9, ADAMTS12, ADGRG4, AEBP1, AFM, AGRN, AHCY, AHNAK2, AHRR, AHSG, AKR1B1, AKR1E2, AKR7A2, ALB, ALCAM, ALDH2, ALDH3A2, ALDH6A1, ALDH7A1, ALDH9A1, ALDOA, ALDOB, ALDOC, ANG, ANGPTL2, ANPEP, ANXA1, ANXA11, ANXA2, ANXA3, ANXA4
ANXA5, ANXA6, ANXA7, AP1S1, APEH, APOA1, APOE, APP, ARF1, ARF4, ARF5, ARHGAP18, ARHGAP23, ARHGDIA, ARHGEF1, ARL6IP5, ARMS2, ARPC3, ARPC4, ARPC5, ASH1L, ASL, ATP1A1, ATP1B3, ATP2B1, ATP2B4, ATP5F1A, ATP5F1B, ATP8B3, ATRN, ATXN1, AXL, BASP1, BDNF, BGN, BHMT2, BICDL2, BPIFA1, BPIFB1, BRMS1, BSG, C1R, C1S, C3, C5orf24, CACNA2D1, CACNA2D4, CALR, CAND1, CAP1
CAPNS1, CAPZA1, CASP14, CAT, CAV1, CAVIN1, CCL2, CCL20, CCL28, CCL7, CCR4, CCR5, CCT5, CCT6A, CD109, CD151, CD248, CD276, CD44, CD47, CD59, CD63, CD81, CD82, CD9, CDC42, CDH13, CDIPT, CDK5R2, CEACAM8, CEMIP2, CERS1, CFAP337, CFAP44, CFB, CFI, CFL1, CFL2, CFTR, CHMP2A, CHST12, CITED1, CLASP2, CLDN1, CLEC11A, CLIC1, CLIC6, CLPX, CLSTN1, CLTA
CLTC, CLTCL1, CLU, CMIP, CNGB1, COL12A1, COL14A1, COL18A1, COL1A1, COL1A2, COL2A1, COL3A1, COL4A1, COL4A2, COL4A3, COL5A1, COL5A2, COL6A1, COL6A2, COL6A3, COL7A1, COMP, COPB1, COPS3, COPS4, COPS8, CPS1, CREG1, CRIPT, CRTAP, CSF1, CSF2, CSF3, CSPG4, CST4, CTBP2, CTDNEP1, CTNNA1, CTNNA2, CTNNB1, CTNND1, CTSG, CXCL16, CXCL2, CXCL8, CYBRD1, DBF4B, DCD, DCHS2, DCLK2
DCN, DCTN1, DECR1, DEFA1B, DIP2B, DIRAS2, DKK1, DKK3, DMBT1, DNASE1L1, DNPEP, DPYS, DPYSL2, DSP, ECM1, EDIL3, EEA1, EEF1A1, EEF1G, EEF2, EFEMP2, EHD1, EHD2, EHD4, EIF4A1, EMILIN1, ENG, ENO1, ENO2, ENO3, ENTPD4, EPB41L3, EPHA2, EPO, ESM1, ETFB, F2R, F3, F8, FADD, FAH, FAM3B, FAP, FASN, FAT2, FAT4, FBLN1, FBN1, FBN2, FBXW8
FEN1, FGA, FGB, FGF16, FGF18, FGF19, FGFRL1, FGG, FLG2, FLNA, FLNB, FLNC, FLOT1, FLOT2, FLT1, FN1, FREM3, FST, FTL, FUCA2, GALNT5, GANAB, GAPDH, GAPDHS, GARIN1B, GARS1, GAS6, GDF1, GDF11, GDF3, GDF5, GDF9, GDI1, GDI2, GFRA3, GFUS, GLDC, GLUD1, GNA13, GNAI2, GNAL, GNAS, GNAT3, GNB1, GNB2, GNB4, GNG12, GNPDA1, GOT2, GPC1
GPC5, GPI, GREM1, GRM2, GRM3, GRM7, GSN, GSTM1, GSTM2, GSTM5, GSTO1, GSTP1, GTPBP2, GZMA, H2AC4, H2AX, H2AZ2, H2BC1, H2BC13, H2BC21, H4C4, HBB, HBE1, HDAC5, HERC5, HGF, HMGCS2, HNRNPA1, HP, HPR, HPX, HSP90AA1, HSP90AA2P, HSP90AB1, HSP90B1, HSPA1A, HSPA1B, HSPA1L, HSPA5, HSPA6, HSPA7, HSPA8, HSPB1, HSPD1, HSPG2, HTRA1, HYI, ICAM1, ICAM5, IDH3B
IFITM2, IFNG, IFRD1, IFT140, IGF2R, IGFBP3, IGFBP4, IGFBP6, IGFBP7, IGHA1, IGHA2, IGHG1, IGHG2, IGHG3, IGHG4, IGHM, IGHV3-11, IGHV3-7, IGHV4-31, IGKC, IGKV1-5, IGLC1, IGLC2, IGLC3, IGLV1-40, IGLV1-44, IGLV2-11, IGLV3-21, IGLV4-3, IGSF8, IL10, IL11, IL13, IL15RA, IL17B, IL19, IL1RAP, IL1RAPL1, IL1RL2, IL22RA1, IL23A, IL3, IL36G, IL5, IL6ST, IL7, INHBA, INHBB, INSR, IQGAP1
ITGA11, ITGA2, ITGA3, ITGA4, ITGA5, ITGAL, ITGAV, ITGB1, ITGB5, ITIH2, ITIH4, ITPR2, ITPRID1, JCHAIN, JUP, KPNB1, KRT1, KRT10, KRT13, KRT14, KRT15, KRT16, KRT17, KRT18, KRT19, KRT2, KRT27, KRT28, KRT3, KRT4, KRT5, KRT6A, KRT6B, KRT6C, KRT7, KRT72, KRT73, KRT74, KRT76, KRT77, KRT78, KRT79, KRT8, KRT80, KRT84, KRT9, LACRT, LAMA4, LAMB1, LAMC1
LAMP1, LAMP2, LAMTOR1, LAP3, LARGE2, LCN1, LCN1P1, LCN2, LDHA, LDHAL6B, LDHB, LGALS1, LGALS3, LGALS3BP, LGALS8, LGR6, LIF, LMNA, LOXL2, LRP1, LRP6, LRRFIP2, LTBP1, LTBP2, LTF, LYAR, LYZ, MAGIX, MAMDC2, MAP1A, MAP2K6, MAP3K1, MARCKS, MARCKSL1, MAT1A, MBD3, MC1R, MCC, MCM10, MDH1, MDH2, ME1, MECP2, MFAP4, MFGE8, MIF, MMP1, MMP10, MMP2, MMP3
MOS, MPO, MPZL1, MRC2, MSN, MXRA5, MYADM, MYCBPAP, MYH14, MYH9, MYL6B, MYO1C, NBL1, NEFH, NEK10, NIBAN2, NID1, NLRP8, NME1, NME2, NOMO1, NOMO2, NOMO3, NRAS, NRG2, NRP1, NT5E, NUSAP1, OFD1, OPRM1, OSM, OTC, OXNAD1, OXTR, P3H1, P4HB, PAICS, PAN3, PAPPA, PAPPA-AS1, PARP10, PARP16, PARVG, PC, PCOLCE, PDCD6, PDCD6IP, PDGFA, PDGFC, PDGFRB
PDIA3, PEBP1, PFAS, PFKFB3, PFN1, PFN2, PGAM2, PGD, PGK1, PGLYRP2, PIGR, PIMREG, PIP, PKM, PLAU, PLEKHG3, PLOD1, PLOD2, PLOD3, PLP2, PLSCR3, PLTP, PNO1, PODN, POLN, POSTN, POTEI, PPIA, PPIB, PPME1, PPP1CC, PRDM16, PRDX1, PRDX6, PRNP, PRR36, PRR4, PRSS23, PSMA1, PSMA2, PSMA3, PSMA4, PSMA5, PSMA6, PSMA7, PSMB1, PSMB10, PSMB2, PSMB3, PSMB4
PSMB5, PSMB6, PSMB7, PSMB8, PSMB9, PSMC5, PSMD11, PSMD14, PSMD6, PSMD7, PTGFRN, PTK7, PTPRK, PTTG1IP, PTX3, PXDN, PZP, QPCTL, QSOX1, RAB10, RAB11B, RAB14, RAB15, RAB1A, RAB1B, RAB2A, RAB33B, RAB35, RAB39B, RAB5A, RAB5B, RAB5C, RAB6A, RAB6C, RAB6D, RAB7A, RAB8A, RAB8B, RAC1, RAC2, RAD21, RALA, RAN, RAP1A, RAP1B, RAP2C, RARRES1, RASA1, RASA4, RB1CC1
RCOR2, RDH5, RFTN1, RGN, RHOC, RIDA, RMND5A, RNF123, RNF40, RPL10A, RPL12, RPL15, RPL18, RPL23, RPL29, RPL35A, RPLP0, RPLP0P6, RPS10, RPS16, RPS18, RPS2, RPS24, RPS27A, RPS3, RPS4X, RPS5, RPSA, RPSA2, RRAS2, RTN4, RUVBL1, S100A11, S100A13, S100A8, S100P, SAA4, SASS6, SCAMP3, SCGB2A1, SDC1, SDC2, SDC4, SDCBP, SEC14L4, SEMA5A, SERINC5, SERPINA1, SERPINB3, SERPINE1
SERPINE2, SERPINF1, SFN, SFRP1, SFRP4, SHANK3, SLAIN1, SLC16A1, SLC16A3, SLC1A4, SLC1A5, SLC22A2, SLC25A10, SLC25A13, SLC2A1, SLC2A3, SLC38A2, SLC38A3, SLC39A14, SLC3A2, SLC44A1, SLC44A2, SLC7A10, SLC7A5, SMARCA4, SMC1A, SORT1, SPACA1, SPARC, SPIDR, SPOCK1, SPRY4, SPTAN1, SPTBN1, SPTBN4, SRGN, SRI, SRPX2, ST6GALNAC6, STAT1, STC1, STC2, STN1, STOM, STOML3, STX12, STX2, SURF4, SVEP1, SYT1
SYT9, SZT2, TAAR2, TAGLN, TALDO1, TAS2R60, TCN1, TENM3, TERF1, TF, TFG, TFRC, TGFB1, TGFB2, TGFBI, TGM2, TGOLN2, THBS1, THBS2, THY1, TIMP1, TIMP2, TIMP3, TKT, TLN1, TMBIM1, TMED10, TMED9, TMEM268, TMEM47, TMEM51, TNC, TNFRSF11B, TNFRSF12A, TNFRSF1A, TNFSF18, TPBG, TPI1, TRAP1, TREM1, TREML2, TRIM40, TRIM41, TSG101, TSN, TSNAX, TSPAN14, TSPAN4, TSPAN6, TSPAN9
TTLL3, TTN, TTYH3, TUBA1A, TUBA1B, TUBA1C, TUBB, TUBB2A, TUBB3, TUBB4B, TUBB6, UBA52, UBB, UBE2N, UGP2, UNC13B, UNC45A, VAMP3, VANGL1, VASN, VAT1, VCAN, VCL, VCP, VEGFC, VIL1, VIM, VTI1A, VTN, WNT5A, YBX1, YWHAB, YWHAE, YWHAG, YWHAQ, YWHAZ, ZBTB4, ZNF134, ZNF503, ZNF614

Category: Mesenchymal stem cells